Compound: all-trans-Dehydroretinal
KEGG compound C05918
Also called: Dehydroretinaldehyde; Dehydroretinaldehyd; (all-E)-3,7-Dimethyl-9-(2,6,6-trimethyl-1,3-cyclohexadien-1-yl)-2,4,6,8-nonatetraenal; alpha-Retinene; 3,4-Didehydroretinal; 3-Dehydroretinal; all-trans-3-Dehydroretinal; 3-Dehydroretinaldehyde; all-trans-3,4-Dehydroretinal; Dehydroretinal; Retinene 2; trans-3-Dehydroretinal; Vitamin A2 aldehyde

Properties:
  Formula: C20H26O
  Exact mass: 282.1984
  Mol weight: 282.42

Reactions:
  Retinal <=> all-trans-Dehydroretinal (R02129)
  all-trans-Dehydroretinal <=> 11-cis-Dehydroretinal (R05043)
  all-trans-Dehydroretinal <=> Porphyropsin (R05044)

Classification:
  Lipids > PR  Prenol lipids > PR01 Isoprenoids > PR0109 Retinoids

Cross-references:
  CAS: 472-87-7
  PubChem: 8206
  LIPIDMAPS: LMPR01090006
  NIKKAJI: J12.671C
